Relations of Homo sapiens MTCO1P4 in Comparative Toxicogenomics Database, through Pathway Commons

MTCO1P4 is affected by S-(1,2-dichlorovinyl)-L-cysteine [PMID 35811015]; lipopolysaccharide [PMID 35811015].